SSX3 (synovial sarcoma, X breakpoint 3)
Signalling relations curated in SPIKE. Organism: Homo sapiens.

- Interacts with: SSX2IP (IP) [PMID 16189514]